Controversial role of the hypoxia/HIF signaling pathway in aging and AD pathogenesis
Functional analyses of major cancer-related signaling pathways in Alzheimer’s disease etiology. Jianping Guo, et al. Biochim Biophys Acta. ;1868(2):341-358. PMC5675793, Figure 5

The controversial role of the hypoxia/HIF signaling pathway in aging and AD pathogenesis. Briefly, the HIF transcription factors induce angiogenesis to inhibit the brain injury. At the same time, HIF could promote BACE1 to enhance Aβ and contribute to AD. Where indicated, red arrow indicates positive regulation and black line suggests negative regulation.
